Reaction: 2,4,7-trihydroxypteridine + NH4(+) = H(+) + 2-amino-4,7-dihydroxypteridine + H2O
Mass and charge balanced.
Compounds:
- 2,4,7-trihydroxypteridine (MNXM150372; chebi:85515), C6H4N4O3, charge 0, SMILES OC1=CN=C2C(O)=NC(O)=NC2=N1
- NH4(+) (MNXM729302; chebi:28938), H4N, charge 1, SMILES [H][N+]([H])([H])[H]
- H(+) (MNXM1; mnx:PROTON), H, charge 1, SMILES [H+]
- 2-amino-4,7-dihydroxypteridine (MNXM739712; chebi:16713), C6H5N5O2, charge 0, SMILES NC1=NC(O)=C2N=CC(O)=NC2=N1
- H2O (WATER; mnx:WATER), H2O, charge 0, SMILES [H]O[H]

The same reaction in each source database:
- SABIO-RK: H2O + 2-Amino-4,7-dihydroxypteridine = NH3 + 2,4,7-Trihydroxypteridine
- SABIO-RK: H2O + 2-Amino-4,7-dihydroxypteridine = NH3 + 7-Hydroxylumazine

Names: pterin deaminase
EC numbers: 3.5.4.11 (pterin deaminase)
Source identifiers: SABIO-RK 14226, SABIO-RK 15067
MetaNetX MNXR172122
